Organism: Bacillus licheniformis (strain ATCC 14580 / DSM 13 / JCM 2505 / CCUG 7422 / NBRC 12200 / NCIMB 9375 / NCTC 10341 / NRRL NRS-1264 / Gibson 46)

Member: Putative L,D-transpeptidase YkuD, gene BLi01617, UniProt Q65K99, EC 2.-.-.-
  Location: Spore wall
  Function: Probable enzyme that may play an important role in cell wall biology.
Member: D-alanine--D-alanine ligase, gene ddl (BLi00543), UniProt Q65N65, EC 6.3.2.4
  2 D-alanine + ATP = D-alanyl-D-alanine + ADP + phosphate + H(+) [RHEA:11224]
  Cofactors: Mg(2+), Mn(2+)
  Location: Cytoplasm
  Evidence for the pathway: by sequence model
Member: Phospho-N-acetylmuramoyl-pentapeptide-transferase, gene mraY (BLi01736), UniProt Q65JY3, EC 2.7.8.13
  UDP-N-acetyl-alpha-D-muramoyl-L-alanyl-gamma-D-glutamyl-meso-2,6-diaminopimeloyl-D-alanyl-D-alanine + di-trans,octa-cis-undecaprenyl phosphate = di-trans,octa-cis-undecaprenyl diphospho-N-acetyl-alpha-D-muramoyl-L-alanyl-D-glutamyl-meso-2,6-diaminopimeloyl-D-alanyl-D-alanine + UMP [RHEA:28386]
  Cofactors: Mg(2+)
  Location: Cell membrane; Multi-pass membrane protein
  Function: Catalyzes the initial step of the lipid cycle reactions in the biosynthesis of the cell wall peptidoglycan: transfers peptidoglycan precursor phospho-MurNAc-pentapeptide from UDP-MurNAc-pentapeptide onto the lipid carrier undecaprenyl phosphate, yielding undecaprenyl-pyrophosphoryl-MurNAc-pentapeptide, known as lipid I.
  Evidence for the pathway: by sequence model
Member: UDP-N-acetylglucosamine 1-carboxyvinyltransferase 1, gene murA1 (BLi03922), UniProt Q65DX8, EC 2.5.1.7
  phosphoenolpyruvate + UDP-N-acetyl-alpha-D-glucosamine = UDP-N-acetyl-3-O-(1-carboxyvinyl)-alpha-D-glucosamine + phosphate [RHEA:18681]
  Location: Cytoplasm
  Evidence for the pathway: by sequence model
Member: UDP-N-acetylglucosamine 1-carboxyvinyltransferase 2, gene murA2 (BLi03958), UniProt Q65DU2, EC 2.5.1.7
  phosphoenolpyruvate + UDP-N-acetyl-alpha-D-glucosamine = UDP-N-acetyl-3-O-(1-carboxyvinyl)-alpha-D-glucosamine + phosphate [RHEA:18681]
  Location: Cytoplasm
  Function: Cell wall formation. Adds enolpyruvyl to UDP-N-acetylglucosamine.
  Evidence for the pathway: by sequence model
Member: UDP-N-acetylenolpyruvoylglucosamine reductase, gene murB (BLi01740), UniProt Q65JX9, EC 1.3.1.98
  UDP-N-acetyl-alpha-D-muramate + NADP(+) = UDP-N-acetyl-3-O-(1-carboxyvinyl)-alpha-D-glucosamine + NADPH + H(+) [RHEA:12248]
  Cofactors: FAD
  Location: Cytoplasm
  Function: Cell wall formation.
  Evidence for the pathway: by sequence model
Member: UDP-N-acetylmuramate--L-alanine ligase, gene murC (BLi03131), UniProt Q65G22, EC 6.3.2.8
  UDP-N-acetyl-alpha-D-muramate + L-alanine + ATP = UDP-N-acetyl-alpha-D-muramoyl-L-alanine + ADP + phosphate + H(+) [RHEA:23372]
  Location: Cytoplasm
  Function: Cell wall formation.
  Evidence for the pathway: by sequence model
Member: UDP-N-acetylmuramoylalanine--D-glutamate ligase, gene murD (BLi01737), UniProt Q65JY2, EC 6.3.2.9
  UDP-N-acetyl-alpha-D-muramoyl-L-alanine + D-glutamate + ATP = UDP-N-acetyl-alpha-D-muramoyl-L-alanyl-D-glutamate + ADP + phosphate + H(+) [RHEA:16429]
  Location: Cytoplasm
  Function: Cell wall formation. Catalyzes the addition of glutamate to the nucleotide precursor UDP-N-acetylmuramoyl-L-alanine (UMA).
  Evidence for the pathway: by sequence model
Member: UDP-N-acetylmuramoyl-L-alanyl-D-glutamate--2,6-diaminopimelate ligase, gene murE (BLi01735), UniProt Q65JY4, EC 6.3.2.13
  UDP-N-acetyl-alpha-D-muramoyl-L-alanyl-D-glutamate + meso-2,6-diaminopimelate + ATP = UDP-N-acetyl-alpha-D-muramoyl-L-alanyl-gamma-D-glutamyl-meso-2,6-diaminopimelate + ADP + phosphate + H(+) [RHEA:23676]
  Cofactors: Mg(2+)
  Location: Cytoplasm
  Function: Catalyzes the addition of meso-diaminopimelic acid to the nucleotide precursor UDP-N-acetylmuramoyl-L-alanyl-D-glutamate (UMAG) in the biosynthesis of bacterial cell-wall peptidoglycan.
  Evidence for the pathway: by sequence model
Member: UDP-N-acetylglucosamine--N-acetylmuramyl-(pentapeptide) pyrophosphoryl-undecaprenol N-acetylglucosamine transferase, gene murG (BLi01739), UniProt Q65JY0, EC 2.4.1.227
  di-trans,octa-cis-undecaprenyl diphospho-N-acetyl-alpha-D-muramoyl-L-alanyl-D-glutamyl-meso-2,6-diaminopimeloyl-D-alanyl-D-alanine + UDP-N-acetyl-alpha-D-glucosamine = di-trans,octa-cis-undecaprenyl diphospho-[N-acetyl-alpha-D-glucosaminyl-(1->4)]-N-acetyl-alpha-D-muramoyl-L-alanyl-D-glutamyl-meso-2,6-diaminopimeloyl-D-alanyl-D-alanine + UDP + H(+) [RHEA:31227]
  Location: Cell membrane; Peripheral membrane protein; Cytoplasmic side
  Evidence for the pathway: by sequence model

Pathway: peptidoglycan biosynthesis (cell wall biogenesis) in Bacillus licheniformis (strain ATCC 14580 / DSM 13 / JCM 2505 / CCUG 7422 / NBRC 12200 / NCIMB 9375 / NCTC 10341 / NRRL NRS-1264 / Gibson 46).
